iUMN146_1321: Extracellular exchange
Organism: Escherichia coli UM146
384 reactions.

Boundary reactions, extracellular space, leaves the system: Coprogen; L-Carnitine; Coprogen unloaded (no Fe(III)); Core oligosaccharide lipid A diphosphate; D-Carnitine; (R)-Propane-1,2-diol; Cytosine; Cu+; (S)-Propane-1,2-diol; Glycerol; 1,4-alpha-D-glucan; (R)-Glycerate; Hydrogen cyanide; Cyanate; Glycerol 2-phosphate; D-Cysteine; Glycerol 3-phosphate; 1,5-Diaminopentane; Glycolate; L-Cysteine; Cytidine; GMP; Deoxyadenosine; 2',3'-Cyclic AMP; DAMP; Decanoate (n-C10:0); DCMP; Deoxycytidine; Dodecanoate (n-C12:0); DGMP; Deoxyguanosine; Dihydroxyacetone; Guanosine; Oxidized glutathione; Reduced glutathione; GTP; Guanine; Hydrogen; Hydrogen peroxide; Hydrogen sulfide; Hepta-acylated core oligosaccharide lipid A (E. coli); Hepta-acylated KDO(2)-lipid (A); Hexadecanoate (n-C16:0); DIMP C10H12N4O7P; Deoxyinosine; Dimethyl sulfide; Dimethyl sulfoxide; Hexadecenoate (n-C16:1); Dopamine; 2',3'-Cyclic CMP; Doxorubicin; DTMP; DUMP; Deoxyuridine; Mercury charged 2; L-Histidine; L-Homoserine; (enterobacterial common antigen)x4 core oligosaccharide lipid A; Hexanoate (n-C6:0); 2',3'-Cyclic GMP; Hypoxanthine; L-Idonate; L-Isoleucine; Phosphoethanolamine KDO(2)-lipid (A); Enterochelin; Ethanolamine; Ethanesulfonate; Ethanol; IMP; D-Fructose 6-phosphate; 2',3'-Cyclic UMP; Formaldehyde; Indole; Myo-Inositol; Inosine; Isethionic acid; Fe(III)dicitrate; 2,3-diaminopropionate; KDO(2)-lipid IV(A); Ferric 2,3-dihydroxybenzoylserine; Meso-2,6-Diaminoheptanedioate; Fe(III)hydroxamate; D-Lactate; Fe(III)hydoxamate, unloaded; 2-Dehydro-3-deoxy-D-gluconate; Ferrichrome; Ferrichrome minus Fe(III); L-Lactate; Lactose; 3,4-Dihydroxyphenylacetaldehyde; L-Leucine; Fe-enterobactin; KDO(2)-lipid (A); 3 AMP; Cold adapted KDO(2)-lipid (A); Lipoate; L-Lysine; L-Lyxose; D-Malate; Generic ferrioxamine-Fe-III; Ferroxamine minus Fe(3); Formate; D-Fructose; Fructoselysine; D-Fructuronate; L-Malate; L-Fucose; Maltose; 3 CMP; Maltohexaose; Maltopentaose; Fumarate; Fusidic acid; D-Glucose 1-phosphate; Maltotriose; Sn-Glycero-3-phosphocholine; Maltotetraose; Guanosine 3 phosphate; D-Mannose; Sn-Glycero-3-phosphoethanolamine; Glycerophosphoglycerol; Sn-Glycero-3-phospho-1-inositol; D-Mannose 6-phosphate; 3-hydroxycinnamic acid; 2(alpha-D-Mannosyl)-D-glycerate; Glycerophosphoserine; D-Glucose 6-phosphate; 3-Hydroxypropanoate; D-Galactose; Beta D-Galactose; Melibiose; Methanol; D-Methionine; L-Methionine; L-methionine-R-sulfoxide; Alpha-D-Galactose 1-phosphate; D-Galactarate; D-Galactonate; L-Galactonate; Galactitol; L-Methionine Sulfoxide; D-Galacturonate; Minocycline; 3-(3-hydroxy-phenyl)propionate; Myo-Inositol hexakisphosphate; D-Glucosamine; D-Glucosamine 6-phosphate; Gamma-butyrobetaine; S-Methyl-L-methionine; 3 UMP.

Boundary reactions, extracellular space, leaves the system: D-Mannitol; GDP; D-Gluconate; 4-Aminobutanoate; Methanesulfonate; D-Glucarate; D-Glucuronate; Nitrous oxide; D-Glucuronate 1-phosphate; 4-Hydroxyphenylacetaldehyde; L-Glutamine; Nicotinate; L-Glutamate; 5-Dehydro-D-gluconate; NMN; Nitric oxide; Nitrite; Glycine; D-Glyceraldehyde; Glycine betaine; Nitrate; 5-Methylthio-D-ribose; Novobiocin; (O16 antigen)x4 core oligosaccharide lipid A; Octadecenoate (n-C18:1); Octanoate (n-C8:0); Ornithine; Orotate; Superoxide anion; L-alanine-D-glutamate; Octadecanoate (n-C18:0); Phenylacetaldehyde; Phenethylamine; L-Phenylalanine; Protoheme; L-alanine-D-glutamate-meso-2,6-diaminoheptanedioate; (R)-Pantothenate; Propionate (n-C3:0); Propanal; L-alanine-D-glutamate-meso-2,6-diaminoheptanedioate-D-alanine; Phenylpropanoate; Phosphonate; L-Proline; L-Prolinylglycine; Psicoselysine; O-Phospho-L-serine; Putrescine; Pyridoxamine; L-alanine-L-glutamate; Pyridoxal; Pyridoxine; Pyruvate; Acetate; Quinate; Alpha-D-Ribose 5-phosphate; Acetoacetate; Rifampin; D-Ribose; L-Rhamnose; D-Sorbitol; D-Serine; L-Serine; Shikimate; Sulfur dioxide; Sulfite; Acetaldehyde; Spermidine; Succinate; Sucrose; Sulfoacetate; D-tartrate; L-tartrate; Taurine; Thiocyanate; N-Acetyl-D-galactosamine; Thiamin; L-Threonine; L-Threonine O-3-phosphate; Thymine; Thymidine; N-Acetyl-D-galactosamine 1-phosphate; Trimethylamine; Trimethylamine N-oxide; Trehalose; L-Tryptophan; N-Acetyl-D-glucosamine; Thiosulfate; Tetradecanoate (n-C14:0); Tetradecenoate (n-C14:1); Tetracycline; Tyramine; N-Acetyl-D-glucosamine 1-phosphate; L-Tyrosine; Phosphotyrosine; UDP-N-acetyl-D-glucosamine; N-Acetyl-D-mannosamine; UDP-N-acetyl-D-galactosamine; UDPglucose; UDPgalactose; N-Acetylmuramate; UDP-D-glucuronate; UMP; Uracil; Urea; N-Acetylneuraminate; Uridine; L-Valine; Xanthine; Xanthosine 5'-phosphate; Xanthosine; 4-Amino-4-deoxy-L-arabinose modified core oligosaccharide lipid A; D-Xylose; L-Xylulose; O-Acetyl-L-serine; Adenine; Adenosine; Adenosylcobalamin; Silver; Agmatine; 2-Oxoglutarate; Beta-Alanine; D-Alanine; L-Alanine; D-Alanyl-D-alanine; D-Allose; Allantoin; AMP; N-Acetyl-D-glucosamine(anhydrous)N-Acetylmuramic acid; L-Arabinose; Arbutin; Aerobactin minus Fe3; Aerobactin; L-Arginine; L-Ascorbate; L-Asparagine; Arsenite; L-Aspartate; Biotin; Butyrate (n-C4:0); Butanesulfonate; Cobinamide; Cadmium; Cys Gly; Choline; N,N'-diacetylchitobiose; Citrate; Chloramphenicol; CMP; Core oligosaccharide lipid A; 4-Hydroxyphenylacetate.

Boundary reactions, extracellular space, leaves the system: 4-Aminobenzoate; Cis-Aconitate; 2-3-dihydroxybenzoylserine trimer; Tetrathionate; Salmochelin-S4; D-Tagatose; Oxaloacetate; Salmochelin-S2-Fe-III; Ferrioxamine-B; Tricarballylate; L Cystine; Trithionate; 4-Hydroxy-L-threonine; Ferrioxamine-E-fe; Ferrioxamine-E; 2-3-dihydroxybenzoylserine trimer-Fe-III; Phosphoenolpyruvate; Deoxyribose; N Ribosylnicotinamide; Aminoimidazole-riboside; 1-deoxy-D-xylulose; 3-Phospho-D-glycerate; Ferrioxamine-B-fe; Salmochelin-S4-Fe-III; D-Glycerate 2-phosphate; Formamide; Membrane LPS mixture; 3 Hydroxyphenylacetic acid; O6 antigen x4 core oligosaccharide lipid A; Salmochelin-SX; 2-Aminoethylphosphonate; Undecaprenyl diphosphate galactose-rhamnose-mannose-abequose; Isocitrate; Ferrioxamine-G-fe; O-antigen-x20-core-oligosaccharide-lipid-A; Residual-atoms-of-reaction-DMBZIDSYN; Undecaprenyl diphosphate galactose-rhamnose-mannose-abequose-acetyl; L-gulonate; Ferrioxamine-G; Salmochelin-S2; 3 Nitrotyramine; 6 Aminopenicillanic acid; Diacetyl C4H6O2; Cellobiose; R R 2 3 Butanediol C4H10O2; 1,3-Propanediol; 4 Hydroxyphenylacetic acid; Ribitol; Benzoate; Penicillin G; Phenylacetic acid; D-Arabitol; Salicin; Iron; KO-KDO-LIPID A; D Galactosamine; Raffinose; D Arabinose.

Boundary reactions, extracellular space, both ways: Copper; H+; H2O; Fe2+; Iron (Fe3+); Potassium; Magnesium; Manganese; D-Glucose; Molybdate; Sodium; Ammonium; Nickel; O2; Phosphate; Selenate; Selenite; Sulfate; Tungstate; Zinc; Calcium; Cob(I)alamin; Chloride; CO2; Co2+.

Boundary reactions, extracellular space, closed by default: Chitobiose.